SynGO synapse annotation of Grm4
Organism: Mus musculus
Type: Gene Ontology causal activity model
Rationale: pharmacological inhibition of mGlur4 reduces evoked synaptic responses and changes both short and longer (post-tetanic potentiation) forms of plasticity strongly implying a presynaptic regulation. KO of this proteins largely mimics the pharmacological intervention and removes any further action of antagonists.. Experimental description: MATERIALS AND METHODS Production of mGluR4 KO mice
Gene products: Grm4

Annotated activities:
1. activity of Grm4 [PMID 8815915]
   part of: presynaptic modulation of chemical synaptic transmission (occurs in glutamatergic synapse (part of cerebellum)) [PMID 8815915]

2. activity of Grm4 [PMID 8815915]
   part of: presynaptic modulation of chemical synaptic transmission (occurs in parallel fiber to Purkinje cell synapse) [PMID 8815915]